Salb-GEM: Polyketide sugar unit biosynthesis
Organism: Streptomyces albus J1074
1 reaction and 1 gene.
The model file names no subsystems; reactions are grouped by the subsystem or pathway that their identifiers have in BiGG, VMH, KEGG or MetaCyc, so a group may be only a fragment of its pathway.

1. dTTP:alpha-D-glucose-1-phosphate thymidylyltransferase, EC 2.7.7.24
   dTTP + D-Glucose 1-phosphate ⇌ dTDPglucose + Diphosphate  (cytoplasm)
   Genes: XNR_0593
   Note: Additional reactions based on new genes from KEGG